# CMP-N-acetylneuraminate + GM1b <=> CMP + GD1a
KEGG reaction R05959

Equation
CMP-N-acetylneuraminate + GM1b <=> CMP + GD1a

Pathways
Glycosphingolipid biosynthesis - ganglio series (map00604)
Metabolic pathways (map01100)

Enzymes
2.4.99.8 Transferred to (EC 2.4.3.7)

Orthologs
N-acetylgalactosaminide alpha-2,6-sialyltransferase (sialyltransferase 7C) (ST6GALNAC3, K03373): human ST6GALNAC3
N-acetylgalactosaminide alpha-2,6-sialyltransferase (sialyltransferase 7D) (ST6GALNAC4, K03374): human ST6GALNAC4
N-acetylgalactosaminide alpha-2,6-sialyltransferase (sialyltransferase 7E) (ST6GALNAC5, K03375): human ST6GALNAC5
N-acetylgalactosaminide alpha-2,6-sialyltransferase (sialyltransferase 7F) (ST6GALNAC6, K03376): human ST6GALNAC6

Comment
Siat7c, Siat7d, Siat7e, Siat7f
